Phosphatidylinositols
Homo sapiens, Comparative Toxicogenomics Database, MeSH D010716

Phosphatidylinositols results in increased phosphorylation of protein:
- MAPK1, MAPK3 (PMID 19013290)

Phosphatidylinositols results in decreased degradation of protein:
- APOA1 (PMID 19013290)

Phosphatidylinositols results in increased expression of protein:
- APOA1 (PMID 19013290)

Phosphatidylinositols results in increased activity of protein:
- CFTR (PMID 14710196)

Interactions in context:
- 1-(6-((3-methoxyestra-1,3,5(10)-trien-17-yl)amino)hexyl)-1H-pyrrole-2,5-dione inhibits the reaction [Phosphatidylinositols results in increased expression of APOA1 protein] (PMID 19013290)
- dioleoyl ethylene glycol inhibits the reaction [Phosphatidylinositols results in increased expression of APOA1 protein] (PMID 19013290)
- Glycerol analog promotes the reaction [Phosphatidylinositols results in increased expression of APOA1 protein] (PMID 19013290)
- MAPK1 protein affects the reaction [Phosphatidylinositols results in increased expression of APOA1 protein] (PMID 19013290)
- MAPK3 protein affects the reaction [Phosphatidylinositols results in increased expression of APOA1 protein] (PMID 19013290)
- pyrazolanthrone inhibits the reaction [Phosphatidylinositols results in increased expression of APOA1 protein] (PMID 19013290)
- sulindac sulfide inhibits the reaction [Phosphatidylinositols results in increased expression of APOA1 protein] (PMID 19013290)
- tricyclodecane-9-yl-xanthogenate inhibits the reaction [Phosphatidylinositols results in increased expression of APOA1 protein] (PMID 19013290)
- U 0126 inhibits the reaction [Phosphatidylinositols results in increased expression of APOA1 protein] (PMID 19013290)
- F2 protein results in increased abundance of Phosphatidylinositols (PMID 16051184)
- Resveratrol inhibits the reaction [F2 protein results in increased abundance of Phosphatidylinositols] (PMID 16051184)
- HRH1 protein promotes the reaction [Histamine results in increased metabolism of Phosphatidylinositols] (PMID 2419744)
- Triprolidine inhibits the reaction [HRH1 protein promotes the reaction [Histamine results in increased metabolism of Phosphatidylinositols]] (PMID 2419744)

Effects on cell and tissue processes:
- [Isoniazid affects lipid modification] which affects the lipidation of Phosphatidylinositols, in Hep G2 Cells (PMID 40015660)
- [ortho-topolin riboside affects phosphatidylinositol metabolic process] which affects the abundance of Phosphatidylinositols, in Lung, Cell Line, Tumor (PMID 35066937)
- [ortho-topolin riboside affects phosphatidylinositol metabolic process] which affects the abundance of Phosphatidylinositols, in Lung, Cell Line (PMID 35066937)
- [ortho-topolin riboside affects phosphatidylinositol metabolic process] which results in decreased abundance of Phosphatidylinositols, in A549 Cells (PMID 35066937)
- [epigallocatechin gallate affects regulation of cellular metabolic process] which affects the abundance of Phosphatidylinositols, in HT29 Cells (PMID 32512070)
- [[geraniol co-treated with Simvastatin] affects regulation of lipid biosynthetic process] which results in increased chemical synthesis of Phosphatidylinositols, in Hep G2 Cells (PMID 21735455)
